LS6-G (cpd23877) in ModelSEED biochemistry

formula C12H21O14S, charge -1, mass 422.0; SMILES O=S(=O)([O-])OC[C@@H]1O[C@@H](O[C@@H]2[C@@H](O)[C@H](O)O[C@H](CO)[C@@H]2O)[C@@H](O)[C@H](O)[C@@H]1O; InChIKey OGOQYJKFPIVMII-IPMGPSSHSA-M

Synonyms: alpha-L-galactopyranose-6-sulfate-(1,3)-beta-D-galactose

MetaCyc CPD-13440

Formed in:
- H2O [inside] + ATP [inside] + LS6-G [outside] => ADP [inside] + Phosphate [inside] + H+ [inside] + LS6-G [inside] (rxn18537, EC 3.6.3.18)
- H2O + Porphyrans <=> LS6-G + Neoagaro-oligosaccharides (rxn22888, EC 3.2.1.178)